# 564358: reactions of human microbiome metabolites

Source: MiMeDB, the Microbial Metabolites Database

## Reactions (main precursor => main product)
Hydrogen Ion => NADP; enzyme: Aldo-Keto Reductase Family 1, Member D1 (Delta 4-3-Ketosteroid-5-Beta-Reductase); type: bile acid synthesis, among them Nevskia ramosa; source VMH